SMARCA4 (SWI/SNF related BAF chromatin remodeling complex subunit ATPase 4)
Homo sapiens, PhosphoSitePlus regulatory sites

Protein type: Cell cycle regulation; EC 3.6.1.-; EC 3.6.4.-; Helicase; Nuclear receptor co-regulator; Transcription, coactivator/corepressor; Tumor suppressor
UniProt: P51532

Modified sites with a known effect (6):
- S31 phosphorylation: PGAMLGPsPGPSPGS | function: protein degradation; molecular association, regulation; ubiquitination | protein binding: FBXW7 (induced) | PMID 30177679
- S35 phosphorylation: LGPSPGPsPGSAHSM | function: protein degradation; molecular association, regulation; ubiquitination | protein binding: FBXW7 (induced) | PMID 30177679
- S721 phosphorylation: VDDEYGVsQALARGL | function: molecular association, regulation | process: DNA repair, induced | protein binding: H3 (induced) | note: enhances binding to gamma-H2AX nucleosomes and acetylated H3 peptides | PMID 24413084
- K1029 acetylation: SEKDKKGkGGTKTLM | process: DNA repair, induced; chromatin organization, altered | note: recruitment of SIRT1 is required for clearing nucleosomes and promoting HR at DNA DSB sites | PMID 31291457
- K1033 acetylation: KKGKGGTkTLMNTIM | domain SNF2-rel_dom | process: DNA repair, induced; chromatin organization, altered | note: recruitment of SIRT1 is required for clearing nucleosomes and promoting HR at DNA DSB sites | PMID 31291457
- S1452 phosphorylation: RPPAEKLsPNPPNLT | function: ubiquitination | process: carcinogenesis, induced; chromatin organization, altered; cell motility, induced; cell growth, induced | note: induces protein ubiquitination | PMID 34237461
